Pseudomonas aeruginosa LPS core precursor 4+KDO2-lipidA (cpd17061) in ModelSEED biochemistry

formula C134H238N2O71P2, charge 0

Synonyms: Pseudomonas aeruginosa LPS core precursor 4 + KDO2-lipidA

Formed in:
- 3 UDP-glucose + Pseudomonas aeruginosa LPS core precursor 3+KDO2-lipidA <=> 3 UDP + Pseudomonas aeruginosa LPS core precursor 4+KDO2-lipidA (rxn13867)
Consumed in:
- 2 dTDP-rhamnose + Pseudomonas aeruginosa LPS core precursor 4+KDO2-lipidA <=> 2 dTDP + Pseudomonas aeruginosa LPS core precursor 5+KDO2-lipidA (rxn13868)